Reaction: S-adenosyl-L-methionine:(S)-scoclaurine 9-O-methyltransferase
KEGG reaction R03835

Equation:
S-Adenosyl-L-methionine + (S)-Scoulerine <=> S-Adenosyl-L-homocysteine + Isocorypalmine

Compounds:
  S-Adenosyl-L-methionine (C00019, C15H22N6O5S)
  S-Adenosyl-L-homocysteine (C00021, C14H20N6O5S)
  (S)-Scoulerine (C02106, C19H21NO4)
  Isocorypalmine (C04118, C20H23NO4)

Substrate-product pairs:
  S-Adenosyl-L-methionine / S-Adenosyl-L-homocysteine (RC00003)
  (S)-Scoulerine / Isocorypalmine (RC00392)

Pathways:
  Isoquinoline alkaloid biosynthesis (map00950)
  Metabolic pathways (map01100)
  Biosynthesis of secondary metabolites (map01110)

Modules:
  Noscapine biosynthesis, (S)-reticuline => noscapine (M00946)

Enzymes:
  (S)-scoulerine 9-O-methyltransferase (EC 2.1.1.117)

Orthologs:
  (S)-scoulerine 9-O-methyltransferase (SMT, K13397)

Cross-references:
  RHEA: 23811
